Relations of Homo sapiens ARHGEF7-IT1 in Comparative Toxicogenomics Database, through Pathway Commons

ARHGEF7-IT1 is affected by methotrexate [PMID 24449571].